LacI regulon
Escherichia coli K-12 MG1655, RegulonDB 14.5

The Lactose inhibitor," LacI, is a DNA-binding transcription factor that represses transcription of the operon involved in transport and catabolism of lactose. In the absence of allolactose, LacI represses the lac operon by preventing open promoter complex formation for transcription. In this repression system, LacI binds to two operators, and formation of the repressor loop is critical. This repressor binds in tandem to inverted repeat sequences that are 21 nucleotides long and possess conserved motifs LacI is negatively autoregulated when it binds to two DNA-binding sites, one located downstream of the lacI gene and the other one located in the coding sequence for the C terminus of LacI. The protein when bound to these sites forms a loop that inhibits the transcription elongation, thus producing truncated proteins that are tagged for degradation by the small peptide SsrA . Induction occurs when the physiological inducer, allolactose, binds to the lac repressor, preventing it from binding to the operator. Nonphysiological analogs, such as β-thiogalactosides, can function as inducers too .

Encoded by: lacI
Also called: LacI; transcriptional repressor of the lac operon
Active forms: LacI
Inactive forms: LacI-allolactose
Effectors that inactivate it: allolactose
Regulator type: transcription factor
Targets: 3 genes (0 activated, 3 repressed, 0 both)
Site symmetry: inverted-repeat
Sequences: binding site in capitals, flanks in lower case

Regulated transcription units and genes:
- lacZYA (promoter lacZp1, sigma70): lacZ, β-galactosidase; lacY, lactose permease; lacA, galactoside O-acetyltransferase
    repressor, site gaatccgacgGGTTGTTACTCGCTCACATTTaatgttgatg at 412.0 from the transcription start; strong evidence (a person inferred or reviewed a computer inference of sequence function based on similarity to a consensus sequence.; high-throughput genomic selex-chip evidence; site mutation). PMID 2182324, 29529243, 3143112, 15950160
    repressor, site ctggaaagcgGGCAGTGAGCGCAACGCAATTaatgtgagtt at -82.0 from the transcription start; strong evidence (a person inferred or reviewed a computer inference of sequence function based on similarity to a consensus sequence.; high-throughput genomic selex-chip evidence; site mutation). PMID 2182324, 29529243, 3143112
    repressor, site tgttgtgtggAATTGTGAGCGGATAACAATTtcacacagga at 11.0 from the transcription start; confirmed evidence (a person inferred or reviewed a computer inference of sequence function based on similarity to a consensus sequence.; high-throughput genomic selex-chip evidence; binding of purified proteins; site mutation; gene expression analysis; high-throughput dna affinity purification (dap) sequencing). PMID 15950160, 29529243, 29728462, 8411152, 34824476, 2182324, 3143112
